Summary of the vasoconstriction signal transduction pathways showing points of intervention by Xyl-B
Xyloketal B exerts antihypertensive effect in renovascular hypertensive rats via the NO-sGC-cGMP pathway and calcium signaling. Li-yan Zhao, et al. Acta Pharmacol Sin. 2018 May;39(5):875-884. PMC5943908, F6

Summary of the vasoconstriction signal transduction pathways showing points of intervention by Xyl-B. Vascular tone is the result of joint regulation of endothelium and smooth muscle and endothelium-dependent vasodilation is regulated primarily by NO-sGC-cGMP signaling cascade and prostacyclin (PGI2) in vascular smooth muscle cells. PGI2 is produced by the cyclooxygenases, COX-1 and COX-2, which form the prostaglandin endoperoxide PGG2, PGG2 is converted to PGH2 which is then transformed enzymatically into PGI2 by prostacyclin synthase. Our present study demonstrated that Xyl-B affected eNOS activity and cGMP level, and sGC was also involved but PGI2pathway was not. Additionally, as Xyl-B's inhibitory effect on vasoconstriction could not be completely explained by endothelial pathway, we furtherly found that Xyl-B regulated vascular tone by affecting both voltage dependent calcium entry (VDCC) and store-operated calcium entry (SOCE) in vascular smooth muscle cells.

Automatic matches of the figure's words to Homo sapiens gene names (unchecked): MT-CO1, XYLB, PGD
